PdxR - Corynebacteriaceae
Corynebacteriaceae, RegPrecise 3

Biological process: Pyridoxine biosynthesis
Effector: Pyridoxal-5-phosphate
Regulator family: GntR/MocR
Regulator type: Transcription factor
Regulation mode: activator
Genomes: Corynebacterium glutamicum ATCC 13032 (2 genes); Corynebacterium diphtheriae NCTC 13129 (2 genes); Corynebacterium aurimucosum ATCC 700975 (2 genes)
Most common sites: AAAGTGGTCT-(14)-AAAGTGGATC-(7)-AGTCCACTTT, AAAGTGGTCT-(14)-AATTTGGATC-(7)-AGTCCACTTT, TAAGTGGTCT-(14)-AAAATGGCTC-(7)-GGACCAATTT

Regulated gene orthologs, most conserved first:
- pdxS (Pyridoxine biosynthesis glutamine amidotransferase, synthase subunit (EC 2.4.2.-)): 3 of 3 genomes (cg0898, DIP0227, cauri_0520)
- pdxT (Pyridoxine biosynthesis glutamine amidotransferase, glutaminase subunit (EC 2.4.2.-)): 3 of 3 genomes (cg0899, DIP0228, cauri_0521)
